# Samandarine
KEGG compound C19950

Properties:
Formula: C19H31NO2
Exact mass: 305.2355
Mol weight: 305.45

Classification:
Natural toxins > Venoms > Others > Salamandra venoms

Cross-references:
CAS: 467-51-6
PubChem: 135626416
